Organism: Pseudomonas aeruginosa PAO1
Location: Cytoplasmic
General function: proteolysis
Specific function: serine-type peptidase activity

Protein: PqqH (pqqH, PA1990)